Inflammatory regulation mechanism in a TREM1/2-TLR4-dependent manner in the liver
Function of TREM1 and TREM2 in Liver-Related Diseases. Huifang Sun, et al. Cells. 2020 Dec;9(12):2626. PMC7762355, F1

The inflammatory regulation mechanism in a TREM1/2-TLR4-dependent manner in the liver. Upon the stimulation LPS, TLR4 is activated and produces cytokines via NF-κB and MAPK signaling pathways. TREM1 phosphorylates ITAM by activating Src and Syk kinases and regulates CARD9. The upstream signal passed to CARD9 augments inflammation via NF-κB and MAPK. The IRAK1 and TRAF6 in TLR4 signaling pathway also promote inflammation via CARD9 and NF-κB, respectively. TREM2 mainly alleviates the inflammation by binding to DAP12 with low affinity. Partial activation of DAP12 reduces the phosphorylation Src and Syk kinases, inhibiting the inflammatory factor mediated by ERK/p38-MAPK/JNK pathway. TREM2 also makes A20 negatively regulate ubiquitination of TRAF6 and decreases inflammation mediated by NF-κB. LPS, lipopolysaccharide; TREM2, triggering receptors expressed on myeloid cells 2; DAP12, DNAX-activation protein of 12 kDa; TLR4, toll-like receptor 4; MD2, myeloid differential protein-2; IRAK, IL-1 receptor associated kinase; TRAF6, TNF receptor associated factor 6; ITAM, immunoreceptor tyrosine-based activation motif; Syk, spleen tyrosine kinase; CARD9, cytosolic adaptor caspase recruitment domain family member 9; MyD88, myeloid differentiation factor 88; MAPK, mitogen-activated protein kinases pathway; ERK, extracellular regulated protein kinases pathway; P, phosphorylation; U, ubiquitination.

Possible Homo sapiens genes, matched automatically to the figure's text: TLR4, TREM2, TREM1, MYD88, IRAK4, SRC, IRAK1, SYK, TRAF6, CARD9, CD14
Possible Mus musculus genes, matched automatically to the figure's text: Trem2, Trem1, Myd88, Irak4, Src, Irak1, Syk, Traf6, Card9, Apk, Cd14
